CellML model, repository biosimulations/biosimulations-physiome: Guyton Model: Heart Hypertrophy or Deterioration

Publication: PMID 4334846

This is a CellML 1.1 version of the Heart Hypertrophy or Deterioration Module of the Guyton Circulation model. To run, click on "Solve using OpenCell" and all dependent files and components will be imported. To run offline, please download all files from the workspace into the same directory and open "hypertrophy_or_deterioration_parent.cellml" in OpenCell.
This CellML model has been validated. Due to the differences between procedural code (in this case C-code) and declarative languages (CellML), some aspects of the original model were not able to be encapsulated by the CellML model (such as the damping of variables). This may effect the transient behaviour of the model, however the steady-state behaviour would remain the same. The equations in this file and the steady-state output from the model conform to the results from the MODSIM program.
Arthur Guyton (1919-2003) was an American physiologist who became famous for his 1950s experiments in which he studied the physiology of cardiac output and its relationship with the peripheral circulation. The results of these experiments challenged the conventional wisdom that it was the heart itself that controlled cardiac output. Instead Guyton demonstrated that it was the need of the body tissues for oxygen which was the real regulator of cardiac output. The "Guyton Curves" describe the relationship between right atrial pressures and cardiac output, and they form a foundation for understanding the physiology of circulation.
The Guyton model of fluid, electrolyte, and circulatory regulation is an extensive mathematical model of human circulatory physiology, capable of simulating a variety of experimental conditions, and contains a number of linked subsystems relating to circulation and its neuroendocrine control.
This is a CellML translation of the Guyton model of the regulation of the circulatory system. The complete model consists of separate modules each of which characterise a separate physiological subsystems. The Circulation Dynamics is the primary system, to which other modules/blocks are connected. The other modules characterise the dynamics of the kidney, electrolytes and cell water, thirst and drinking, hormone regulation, autonomic regulation, cardiovascular system etc, and these feedback on the central circulation model. The CellML code in these modules is based on the C code from the programme C-MODSIM created by Dr Jean-Pierre Montani.
This particular CellML model describes the effect of heart hypertrophy or heart deterioration on heart pumping capability.
There are several publications referring to the Guyton model. One of these papers is cited below:
Circulation: Overall Regulation, A.C. Guyton, T.G. Coleman, and H.J. Granger, 1972, Annual Review of Physiology , 34, 13-44. PubMed ID: 4334846

Component input_values
  values: QAO = 5.00707 L per minute, PA = 103.525 mmHg, POT = 35.1148 mmHg, PPA = 15.6376 mmHg